ZDHHC7: innate immunity interactions
Curated in InnateDB. Organism: Homo sapiens.

ZDHHC7 interacts with C19orf6 (physical association). anti tag coimmunoprecipitation, epithelial cell, embryonic kidney cell line, PMID 26186194
ZDHHC7 interacts with CKM (physical association). anti tag coimmunoprecipitation, epithelial cell, embryonic kidney cell line, PMID 26186194
ZDHHC7 interacts with FAM208A (physical association). anti tag coimmunoprecipitation, epithelial cell, embryonic kidney cell line, PMID 26186194
ZDHHC7 interacts with HDGFRP2 (physical association). anti tag coimmunoprecipitation, epithelial cell, embryonic kidney cell line, PMID 26186194
ZDHHC7 interacts with HDLBP (physical association). anti tag coimmunoprecipitation, epithelial cell, embryonic kidney cell line, PMID 26186194
ZDHHC7 interacts with MARCH6 (physical association). anti tag coimmunoprecipitation, epithelial cell, embryonic kidney cell line, PMID 26186194
ZDHHC7 interacts with NDFIP1 (physical association). anti tag coimmunoprecipitation, epithelial cell, embryonic kidney cell line, PMID 26186194
ZDHHC7 interacts with PDLIM7 (physical association). anti tag coimmunoprecipitation, epithelial cell, embryonic kidney cell line, PMID 26186194
ZDHHC7 interacts with REEP5 (physical association). anti tag coimmunoprecipitation, epithelial cell, embryonic kidney cell line, PMID 26186194
ZDHHC7 interacts with SENP5 (physical association). anti tag coimmunoprecipitation, epithelial cell, embryonic kidney cell line, PMID 26186194
ZDHHC7 interacts with TMEM186 (physical association). anti tag coimmunoprecipitation, epithelial cell, embryonic kidney cell line, PMID 26186194
ZDHHC7 interacts with ZNHIT6 (physical association). anti tag coimmunoprecipitation, epithelial cell, embryonic kidney cell line, PMID 26186194